EC 2.1.1.228: tRNA (guanine37-N1)-methyltransferase (BRENDA) (part 2 of 7)
Reaction: S-adenosyl-L-methionine + guanine37 in tRNA = S-adenosyl-L-homocysteine + N1-methylguanine37 in tRNA

Substrates and products (continued):
- S-adenosyl-L-methionine + guanine37 in tRNA -> S-adenosyl-L-homocysteine + N1-methylguanine37 in tRNA (methyltransferase activity with tRNA isolated from a DELTAtrm5 mutant strain, as well as with a synthetic mitochondrial initiator tRNA (tRNAMetf). N1-Methylguanine is determined by high pressure liquid chromatography analysis; product: the site of methylation is guanosine 37 in both mitochondrial tRNAMetf and tRNAPhe, determined by primer extension); Saccharomyces cerevisiae [Lee 2007]
- S-adenosyl-L-methionine + guanine37 in tRNA -> S-adenosyl-L-homocysteine + N1-methylguanine37 in tRNA (product: tight binding of Trm5 to products); Methanocaldococcus jannaschii [Christian 2010a]
- S-adenosyl-L-methionine + guanine37 in tRNA -> S-adenosyl-L-homocysteine + N1-methylguanine37 in tRNA (substrate binding stoichiometry to TrmD, dissociation constants, overview); Escherichia coli [Christian 2010a]
- S-adenosyl-L-methionine + guanine37 in tRNA -> S-adenosyl-L-homocysteine + N1-methylguanine37 in tRNA (the enzyme methylates tRNA transcripts possessing an A36G37 sequence as well as tRNA transcripts possessing a G36G37 sequence. tRNA transcripts possessing pyrimidine36G37 are not methylated at all. The modified nucleoside and the position in yeast tRNA(Phe) transcript are confirmed by LC/MS. Nine truncated tRNA molecules are tested to clarify the additional recognition site. The TrmD protein efficiently methylates the micro helix corresponding to the anti-codon arm. Because the disruption of the anti-codon stem causes the complete loss of the methyl group acceptance activity, the anti-codon stem is essential for the recognition. The existence of the D-arm structure inhibits the activity); Aquifex aeolicus [Takeda 2006]
- S-adenosyl-L-methionine + guanine37 in tRNA -> S-adenosyl-L-homocysteine + N1-methylguanine37 in tRNA (the pH-activity profile indicates one proton transfer during the TrmD reaction); Escherichia coli [Sakaguchi 2014]
- S-adenosyl-L-methionine + guanine37 in tRNA -> S-adenosyl-L-homocysteine + N1-methylguanine37 in tRNA (the streptococcal enzyme utilizes a sequential mechanism. Nonsubstrate tRNA species, like tRNAThr(GGT), tRNAPhe, and tRNAAla(TGC), bind the enzyme with similar affinities, suggesting that tRNA specificity is achieved via a postbinding events. The streptococcal TrmD requires the complete tRNA structure since it cannot modify the tRNALeu(CAG) minihelix lacking the D, T, and extra loops of complete tRNA. In addition, and consistent with a requirement for G at positions 36 and 37 in the tRNA, the enzyme methylates yeast tRNAAsp possessing a G36G37 sequence with kinetic values that are indistinguishable from those obtained with substrate tRNALeu(CAG) but does not methylate either tRNAAsp possessing a C36G37 sequence or tRNA(Asp) possessing a C36A37 sequence); Streptococcus pneumoniae [O'Dwyer 2004]
- S-adenosyl-L-methionine + guanine37 in tRNAArg -> S-adenosyl-L-homocysteine + N1-methylguanine37 in tRNAArg (tRNA substrate from Haemophilus influenzae); Haemophilus influenzae, Haemophilus influenzae DSM 11121 [Ito 2015]
- S-adenosyl-L-methionine + guanine37 in tRNAArgCCG -> S-adenosyl-L-homocysteine + N1-methylguanine37 in tRNAArgCCG; Trypanosoma brucei brucei, Trametes pubescens 927 / 4 GUTat10.1 / TREU927 [Paris 2013]
- S-adenosyl-L-methionine + guanine37 in tRNACys -> S-adenosyl-L-homocysteine + N1-methylguanine37 in tRNACys; Homo sapiens [Christian 2013]
- S-adenosyl-L-methionine + guanine37 in tRNACys -> S-adenosyl-L-homocysteine + N1-methylguanine37 in tRNACys (Methanococcus jannaschii tRNACys); Methanocaldococcus jannaschii [Christian 2010b, Sakaguchi 2012]
- S-adenosyl-L-methionine + guanine37 in tRNACysGCA -> S-adenosyl-L-homocysteine + N1-methylguanine37 in tRNACysGCA; Trypanosoma brucei brucei, Trametes pubescens 927 / 4 GUTat10.1 / TREU927 [Paris 2013]
- S-adenosyl-L-methionine + guanine37 in tRNAGlnCUG -> S-adenosyl-L-homocysteine + N1-methylguanine37 in tRNAGlnCUG; Thermotoga maritima [Ito 2015]
- S-adenosyl-L-methionine + guanine37 in tRNAGlnCUG -> S-adenosyl-L-homocysteine + N1-methylguanine37 in tRNAGlnCUG (the wild-type Thermotoga maritima tRNAGlnCUG transcript is methylated by Haemophilus influenzae TrmD 2.2 to 99fold more efficiently than the Haemophilus influenzae tRNA transcripts); Haemophilus influenzae, Haemophilus influenzae DSM 11121 [Ito 2015]
- S-adenosyl-L-methionine + guanine37 in tRNAGlnG36A -> S-adenosyl-L-homocysteine + N1-methylguanine37 in tRNAGlnG36A (tRNA substrate from Thermotoga maritima); Haemophilus influenzae [Ito 2015]
- S-adenosyl-L-methionine + guanine37 in tRNAGlnG36C -> S-adenosyl-L-homocysteine + N1-methylguanine37 in tRNAGlnG36C (tRNA substrate from Thermotoga maritima); Haemophilus influenzae [Ito 2015]
- S-adenosyl-L-methionine + guanine37 in tRNAGlnG36U -> S-adenosyl-L-homocysteine + N1-methylguanine37 in tRNAGlnG36U (tRNA substrate from Thermotoga maritima); Haemophilus influenzae [Ito 2015]
- S-adenosyl-L-methionine + guanine37 in tRNAHis(GUG) -> S-adenosyl-L-homocysteine + N1-methylguanine37 in tRNAHis(GUG); Pseudomonas aeruginosa, Pseudomonas aeruginosa UCBPP-PA14 [Jaroensuk 2019]
- S-adenosyl-L-methionine + guanine37 in tRNAHisGUG -> S-adenosyl-L-homocysteine + N1-methylguanine37 in tRNAHisGUG; Trypanosoma brucei brucei, Trametes pubescens 927 / 4 GUTat10.1 / TREU927 [Paris 2013]
- S-adenosyl-L-methionine + guanine37 in tRNAIleUaU -> S-adenosyl-L-homocysteine + N1-methylguanine37 in tRNAIleUaU; Trypanosoma brucei brucei, Trametes pubescens 927 / 4 GUTat10.1 / TREU927 [Paris 2013]
- S-adenosyl-L-methionine + guanine37 in tRNALeu -> S-adenosyl-L-homocysteine + N1-methylguanine37 in tRNALeu; Escherichia coli [Masuda 2013]
- S-adenosyl-L-methionine + guanine37 in tRNALeu -> S-adenosyl-L-homocysteine + N1-methylguanine37 in tRNALeu (Escherichia coli tRNALeu); Escherichia coli [Sakaguchi 2012]
- S-adenosyl-L-methionine + guanine37 in tRNALeu -> S-adenosyl-L-homocysteine + N1-methylguanine37 in tRNALeu (tRNA substrate from Haemophilus influenzae); Haemophilus influenzae, Haemophilus influenzae DSM 11121 [Ito 2015]
- S-adenosyl-L-methionine + guanine37 in tRNALeu(CAG) -> S-adenosyl-L-homocysteine + N1-methylguanine37 in tRNALeu(CAG); Pseudomonas aeruginosa, Pseudomonas aeruginosa UCBPP-PA14 [Zhong 2019a, Jaroensuk 2019]
- S-adenosyl-L-methionine + guanine37 in tRNALeu(GAC) -> S-adenosyl-L-homocysteine + N1-methylguanine37 in tRNALeu(GAC); Streptococcus pneumoniae [O'Dwyer 2004]
- S-adenosyl-L-methionine + guanine37 in tRNALeu(GAG) -> S-adenosyl-L-homocysteine + N1-methylguanine37 in tRNALeu(GAG); Pseudomonas aeruginosa [Jaroensuk 2019]
- S-adenosyl-L-methionine + guanine37 in tRNALeu(UAG) -> S-adenosyl-L-homocysteine + N1-methylguanine37 in tRNALeu(UAG); Pseudomonas aeruginosa [Jaroensuk 2019]
- S-adenosyl-L-methionine + guanine37 in tRNALeuCAG -> S-adenosyl-L-homocysteine + N1-methylguanine37 in tRNALeuCAG; Trypanosoma brucei brucei [Paris 2013]
- S-adenosyl-L-methionine + guanine37 in tRNAPro -> S-adenosyl-L-homocysteine + N1-methylguanine37 in tRNAPro (tRNA substrate from Haemophilus influenzae); Haemophilus influenzae [Ito 2015]
- S-adenosyl-L-methionine + guanine37 in tRNAPro -> S-adenosyl-L-homocysteine + N1-methylguanine37 in tRNAPro (the A37 mutant of EctRNAPro is no substrate for the enzyme); Escherichia coli [Masuda 2013]
- S-adenosyl-L-methionine + guanine37 in tRNAPro(CGG) -> S-adenosyl-L-homocysteine + N1-methylguanine37 in tRNAPro(CGG); Pseudomonas aeruginosa [Jaroensuk 2019]
- S-adenosyl-L-methionine + guanine37 in tRNAPro(GGG) -> S-adenosyl-L-homocysteine + N1-methylguanine37 in tRNAPro(GGG); Pseudomonas aeruginosa [Jaroensuk 2019]
- S-adenosyl-L-methionine + guanine37 in tRNAPro(UGG) -> S-adenosyl-L-homocysteine + N1-methylguanine37 in tRNAPro(UGG); Pseudomonas aeruginosa, Pseudomonas aeruginosa UCBPP-PA14 [Jaroensuk 2019]
- S-adenosyl-L-methionine + guanine37 in tRNAProAGG -> S-adenosyl-L-homocysteine + N1-methylguanine37 in tRNAProAGG; Trypanosoma brucei brucei [Paris 2013]
- S-adenosyl-L-methionine + guanine37 in yeast tRNA(Asp) possessing a G36G37 sequence -> S-adenosyl-L-homocysteine + N1-methylguanine37 in yeast tRNA(Asp) possessing a G36G37 sequence; Homo sapiens [Brule 2004]
- S-adenosyl-L-methionine + guanine37 in yeast tRNAAsp possessing a C36G37 sequence -> S-adenosyl-L-homocysteine + N1-methylguanine37 in yeast tRNAAsp possessing a C36G37 sequence; Homo sapiens [Brule 2004]
- S-adenosyl-L-methionine + guanine37 in yeast tRNAAsp possessing a G36G37 sequence -> S-adenosyl-L-homocysteine + N1-methylguanine37 in yeast tRNAAsp possessing a G36G37 sequence; Escherichia coli, Homo sapiens [Brule 2004]
- S-adenosyl-L-methionine + guanine37 in yeast tRNAAsp possessing an A36G37 sequence -> S-adenosyl-L-homocysteine + N1-methylguanine37 in yeast tRNA(Asp) possessing an A36G37 sequence; Homo sapiens [Brule 2004]
- S-adenosyl-L-methionine + guanine37 in yeast tRNAAsp possessing an A36G37 sequence -> S-adenosyl-L-homocysteine + N1-methylguanine37 in yeast tRNAAsp possessing an A36G37 sequence; Escherichia coli [Brule 2004]
- S-adenosyl-L-methionine + guanine37 in yeast tRNAAsp possessing an U36G37 sequence -> S-adenosyl-L-homocysteine + N1-methylguanine37 in yeast tRNAAsp possessing an U36G37 sequence; Homo sapiens [Brule 2004]
- S-adenosyl-L-methionine + guanine37 in yeast tRNAPhe possessing an A36G37 sequence -> S-adenosyl-L-homocysteine + N1-methylguanine37 in yeast tRNAPhe possessing an A36G37 sequence; Homo sapiens [Brule 2004]
- S-adenosyl-L-methionine + guanine37 in yeast tRNAPhe(GAA) -> S-adenosyl-L-homocysteine + N1-methylguanine37 in yeast tRNAPhe(GAA); Aquifex aeolicus [Takeda 2006]
- S-adenosyl-L-methionine + inosine37 in yeast tRNAAsp possessing a G36I37 sequence -> S-adenosyl-L-homocysteine + N1-methylinosine37 in yeast tRNAAsp possessing a G36I37 sequence; Homo sapiens [Brule 2004]

Cofactors:
- S-adenosyl-L-methionine; Escherichia coli, Methanocaldococcus jannaschii, Homo sapiens, Trypanosoma brucei brucei, Pseudomonas aeruginosa, Pyrococcus abyssi, Haemophilus influenzae, Aquifex aeolicus, Salmonella enterica subsp. enterica serovar Typhimurium, Saccharomyces cerevisiae, Mycobacteroides abscessus, Staphylococcus aureus, Mycobacterium tuberculosis, Nanoarchaeum equitans [Christian 2010a, Christian 2010b, Sakaguchi 2012, Powell 2015, Masuda 2013, Christian 2013, Paris 2013, Zhong 2019a, Wu 2017, Li 2019a, Goto-Ito 2017, Hori 2017, Hou 2017, Hou 2019, Zhou 2018, Whitehouse 2019, Zhong 2019b, Hou 2015, Christian 2016, Urbonavicius 2016, Wang 2017, Wang 2016]
- S-adenosyl-L-methionine (SAM); Pseudomonas aeruginosa [Li 2019b]
- S-adenosyl-L-methionine (Trm5 binding structure, detailed overview); Methanocaldococcus jannaschii [Lahoud 2011]
- S-adenosyl-L-methionine (TrmD binding structure, detailed overview); Escherichia coli [Lahoud 2011]
- S-adenosyl-L-methionine (binding structure analysis at 2.16 A resolution. PaTrmD shares functionally important amino acid residues involved in cofactor binding (Ser93-Gly96, Gly118, Ile123, Ser137, Gly145), tRNA binding (Gly60, Gly64, Ser203-His206) and catalytic activity (Asp54, Arg159, and Asp174)); Pseudomonas aeruginosa [Jaroensuk 2019]
- S-adenosyl-L-methionine (dependent on); Escherichia coli, Haemophilus influenzae, Thermotoga maritima [Sakaguchi 2014, Ito 2015]
- S-adenosyl-L-methionine (the AdoMet binding pocket is located between E206, R209, N380, P382, Y198 and R165. Due to the flexibility of D1 domain, a structure model is projected using only D2 and D3 domains, using structure PDB 2YX1 of chain A of Trm5 from Methanococcus jannashii as template); Arabidopsis thaliana [Jin 2019]

Metals and ions:
- bacterial enzyme TrmD is strongly dependent on divalent metal ions and Mg2+ is the most physiologically relevant. Divalent metal ions are recruited to stabilize the developing negative charge at the 6-position of G37, while also favoring the abstraction of the N1 proton to activate the nucleophile. Co2+ is unable to substitute for Mg2+, replacement of Mg2+ with Co2+ decreases methyl transfer, substitution of the 6-oxygen (O6) of G37 with 6-thio (S6) in the substrate tRNA restores the activity. Kinetics of metal ions in the reaction,overview; Escherichia coli [Sakaguchi 2014]
- in addition to Mg2+, TrmD can also use Ca2+ and Mn2+ as an active ion, but not Ni2+ or Co2+. The single Mg2+ required for methyl transfer is involved in the abstraction of the N1 proton from G37-tRNA, which is likely the rate-limiting step of the TrmD-catalyzed methyl transfer; Aquifex aeolicus, Escherichia coli, Salmonella enterica subsp. enterica serovar Typhimurium, Haemophilus influenzae [Hou 2017]
- it is reported that TrmD-catalyzed methyl transfer from SAM to the N1 atom of G37 from the tRNA is strongly dependent on the presence of divalent metal ions, with Mg2+ as the most physiologically relevant; Pseudomonas aeruginosa [Jaroensuk 2019]
- no absolute requirement for Mg2+; Homo sapiens [Brule 2004]
- no activity is observed in absence of divalent cation or ion presence of Co2+. TrmD activity increases only 10% in the presence of a monovalent cation, indicating the nonessential nature of this factor; Streptococcus pneumoniae [O'Dwyer 2004]
- Ca2+ (can partially substitute for Mg2+); Escherichia coli [Sakaguchi 2014]
- Ca2+ (can substitute Mg2+ to lesser extent); Aquifex aeolicus, Escherichia coli, Salmonella enterica subsp. enterica serovar Typhimurium, Haemophilus influenzae [Hou 2017]
- Ca2+ (divalent cation (in oder of decreasing efficiency: Mg2+, Mn2+, Ca2+) required, optimal activity in presence of 10 mM Mg2+); Streptococcus pneumoniae [O'Dwyer 2004]
- KCl (TRM5 enzyme is stimulated 4fold by 100 mM KCl. TRM5 tends to lose all activity in 600 mM KCl); Homo sapiens [Brule 2004]
- Mg2+ (dependent on, one Mg2+ per enzyme dimer. Mg2+ is not involved in substrate binding, but in promoting methyl transfer. Mg2+ promotes methyl transfer of TrmD not by stabilizing the binding of tRNA or AdoMet, but by accelerating the chemical rate. Mg2+ interacts with the O6 of G37-tRNA); Escherichia coli [Sakaguchi 2014]
- Mg2+ (divalent cation (in oder of decreasig efficiency: Mg2+, Mn2+, Ca2+) required, optimal activity in presence of 10 mM Mg2+); Streptococcus pneumoniae [O'Dwyer 2004]
- Mg2+ (methyl transfer by TrmD requires Mg2+ in the catalytic mechanism, kinetics); Aquifex aeolicus, Escherichia coli, Salmonella enterica subsp. enterica serovar Typhimurium, Haemophilus influenzae [Hou 2017]
- Mg2+ (required); Escherichia coli, Pseudomonas aeruginosa, Mycobacterium tuberculosis, Methanocaldococcus jannaschii, Haemophilus influenzae, Homo sapiens, Arabidopsis thaliana, Pyrococcus abyssi, Nanoarchaeum equitans [Masuda 2013, Hou 2019, Zhong 2019b, Hou 2015, Jin 2019, Urbonavicius 2016, Wang 2017, Wang 2016]
- Mg2+ (required, cells expressing the native trmD show more than a 6fold activation of transcription upon switching from high to low Mg2+ media, whereas cells expressing a S88L mutant trmD show less than a 2fold activation. For cells expressing the native trmD, the level of Mg2+ modulates the level of TrmD-dependent m1G37-tRNA synthesis, which in turn modulates the speed of ribosomal translation of m1G37-dependent codons in the 5'-leader ORF. At high Mg2+, TrmD is active and the abundantly synthesized m1G37-tRNA facilitates ribosomal translation through the 5'-leader ORF); Salmonella enterica subsp. enterica serovar Typhimurium [Hou 2019]
- Mg2+ (required, one PaTrmD monomer can bind to one Mg2+ ion. Mg2+ ion does not bind tightly to PaTrmD); Pseudomonas aeruginosa [Jaroensuk 2019]
- Mg2+ (totally inactive without Mg2+); Escherichia coli [Brule 2004]
- Mn2+ (can partially substitute for Mg2+); Escherichia coli [Sakaguchi 2014]
- Mn2+ (divalent cation (in oder of decreasing efficiency: Mg2+, Mn2+, Ca2+) required, optimal activity in presence of 10 mM Mg2+); Streptococcus pneumoniae [O'Dwyer 2004]
- Ni2+ (can substitute Mg2+ to lesser extent); Aquifex aeolicus, Escherichia coli, Salmonella enterica subsp. enterica serovar Typhimurium, Haemophilus influenzae [Hou 2017]

Activators (+):
- glycerol (TRM5 performs best between 25 and 30% glycerol, and is less active at lower concentrations. The enzyme retains 45% of its activity in the presence of 50% glycerol); Homo sapiens [Brule 2004]

Inhibitors (-):
- development of inhibitors against Mycobacterium abscessus tRNA (m1G37) methyltransferase (TrmD) using fragment-based approaches, inhibitor screening, overview. Determination of inhibitor thermodynamics and binding kinetics; Mycobacteroides abscessus [Whitehouse 2019]
- fragments of S-adenosyl-L-methionine, adenosine and methionine, are poor inhibitors of Trm5, while they are selectve inhibitors for TrmD from Escherichia coli; Methanocaldococcus jannaschii [Lahoud 2011]
- fragments of S-adenosyl-L-methionine, adenosine and methionine, are selectively inhibitory of TrmD, while they are poor inhibitors for Trm5 from Methanocaldococcus jannaschii; Escherichia coli [Lahoud 2011]
- high-throughput small-molecule library inhibitor screening, antibacterial growth inhibitory activities and haemolytic activity of selected TrmD inhibitors, binding affinity confirmed by thermal stability and surface plasmon resonance, overview; Pseudomonas aeruginosa [Zhong 2019a]
- synthesis of thienopyrimidinone derivatives that inhibit bacterial tRNA (guanine37-N1)-methyltransferase (TrmD) by restructuring the active site with a tyrosine-flipping mechanism, nanomolar potency against TrmD in vitro, overview. This tyrosine-flipping mechanism is uniquely found in Pseudomonas aeruginosa TrmD and renders the enzyme inaccessible to the cofactor S-adenosyl-L-methionine (SAM) and probably to the substrate tRNA. Biochemical structure-activity relationships (SAR) for TrmD inhibitors, the thienopyrimidinone substituent flexibility is critical for potent TrmD inhibition. Analysis of hemolytic activity of the compounds. Effect of side chain length of 15 analogues; Pseudomonas aeruginosa [Zhong 2019b]
- synthesis of thienopyrimidinone derivatives that inhibit bacterial tRNA (guanine37-N1)-methyltransferase (TrmD) by restructuring the active site with a tyrosine-flipping mechanism, overview. The tyrosine-flipping mechanism is uniquely found in Pseudomonas aeruginosa TrmD and renders the enzyme inaccessible to the cofactor S-adenosyl-L-methionine (SAM) and probably to the substrate tRNA; Mycobacterium tuberculosis, Staphylococcus aureus [Zhong 2019b]
- the N-terminal domain is a useful construct to probe the molecular interactions with SAM competitive inhibitors, in the search for molecules with antibiotic activity; Pseudomonas aeruginosa [Li 2019b]
- (4-aminoquinazolin-2-yl)methyl 3-aminopyrazine-2-carboxylate; Pseudomonas aeruginosa [Zhong 2019a]
- (4-oxo-3,4-dihydrothieno[3,2-d]pyrimidin-2-yl)methyl 2-(furan-2-yl)quinoline-4-carboxylate; Pseudomonas aeruginosa [Zhong 2019a]
- 1-(1H-pyrrol-2-yl)-2-[(thieno[2,3-d]pyrimidin-4-yl)oxy]ethan-1-one; Pseudomonas aeruginosa [Zhong 2019a]
- 1-(2-phenylpyrimidin-4-yl)-N-[(4-propoxyphenyl)methyl]piperidine-4-carboxamide; Pseudomonas aeruginosa [Zhong 2019a]
- 1-(3-chlorophenyl)-5-ethyl-N-(4H-1,2,4-triazol-3-yl)-1H-pyrazole-4-carboxamide; Pseudomonas aeruginosa [Zhong 2019a]
- 1-[(2-chlorophenyl)methyl]-N-(4H-1,2,4-triazol-3-yl)-1H-pyrazole-4-carboxamide; Pseudomonas aeruginosa [Zhong 2019a]
- 1-[7-(3,4-dimethylbenzoyl)-2H-[1,3]dioxolo[4,5-g]quinolin-8-yl]piperidine-4-carboxamide; Pseudomonas aeruginosa [Zhong 2019a]
- 1H-indol-4-ylboronic acid; Mycobacteroides abscessus [Whitehouse 2019]
- 1H-indol-5-ylboronic acid; Mycobacteroides abscessus [Whitehouse 2019]
- 1H-indole-4-carboxylic acid; Mycobacteroides abscessus [Whitehouse 2019]
- 2-((6-(3-amino-1H-pyrazol-5-yl)-1H-indol-1-yl)methyl)-benzamide; Mycobacteroides abscessus [Whitehouse 2019]
- 2-((6-(3-amino-1H-pyrazol-5-yl)-1H-indol-1-yl)methyl)-benzonitrile; Mycobacteroides abscessus [Whitehouse 2019]
- 2-(1H-inden-2-yl)-5-[2-(1H-indol-3-yl)ethyl]-4-methyl-1H-pyrazolo[4,3-c]pyridine-3,6(2H,5H)-dione; Pseudomonas aeruginosa [Zhong 2019a]
- 2-(5-chlorothiophen-2-yl)-2-oxoethyl (3,4-dimethoxyphenyl)acetate; Pseudomonas aeruginosa [Zhong 2019a]
- 2-(8-fluoro-3,4-dihydroquinolin-1(2H)-yl)-N-(quinolin-5-yl)acetamide; Pseudomonas aeruginosa [Zhong 2019a]
- 2-[(3,5-dichloropyridin-2-yl)amino]-2-oxoethyl 5,6-dihydro-4H-cyclopenta[b]thiophene-2-carboxylate; Pseudomonas aeruginosa [Zhong 2019a]
- 2-[(4-acetylbenzene-1-sulfonyl)amino]thiophene-3-carboxamide; Pseudomonas aeruginosa [Zhong 2019a]
- 2-[(5-chloropyridin-2-yl)amino]-2-oxoethyl 2-(furan-2-yl)quinoline-4-carboxylate; Pseudomonas aeruginosa [Zhong 2019a]
- 2-[2-(1-methyl-2-phenyl-2,3-dihydro-1H-indol-3-yl)-2-oxoethyl]-1,3-dioxo-1,2,3,5,6,7-hexahydropyrrolo[1,2-c]pyrimidine-4-carbonitrile; Pseudomonas aeruginosa [Zhong 2019a]
- 2-[2-(3-chlorophenoxy)acetamido]thiophene-3-carboxamide; Pseudomonas aeruginosa [Zhong 2019a]
- 2-[2-(4-oxocinnolin-1(4H)-yl)acetamido]-5,6-dihydro-4H-cyclopenta[b]thiophene-3-carboxamide; Pseudomonas aeruginosa [Zhong 2019a]
- 2-[3-(benzenesulfonyl)-7-methyl-4-oxo-1,8-naphthyridin-1(4H)-yl]-N-methyl-N-phenylacetamide; Pseudomonas aeruginosa [Zhong 2019a]
- 2-[5-[2-(methylamino)-1,3-thiazol-4-yl]thiophen-2-yl]acetamide; Pseudomonas aeruginosa [Zhong 2019a]
- 2-oxo-2-(2-oxo-2,3-dihydro-1H-benzimidazol-5-yl)ethyl 2-methylquinoline-4-carboxylate; Pseudomonas aeruginosa [Zhong 2019a]
- 2-oxo-2-(2-oxo-2,3-dihydro-1H-benzimidazol-5-yl)ethyl 3-(cyclopropylsulfamoyl)thiophene-2-carboxylate; Pseudomonas aeruginosa [Zhong 2019a]
- 2-oxo-2-(3-sulfamoylanilino)ethyl 2-(furan-2-yl)quinoline-4-carboxylate; Pseudomonas aeruginosa [Zhong 2019a]
- 2-oxo-2-[(quinolin-5-yl)amino]ethyl 1-(5-carbamoylpyridin-2-yl)piperidine-4-carboxylate; Pseudomonas aeruginosa [Zhong 2019a]
- 2-phenyl-7-(quinoline-6-carbonyl)-5,6,7,8-tetrahydropyrazolo[1,5-a]pyrido[4,3-d]pyrimidin-9(1H)-one; Pseudomonas aeruginosa [Zhong 2019a]
- 3-(1H-pyrrol-1-yl)-N-[4-[(1,3-thiazol-2-yl)sulfamoyl]phenyl]benzamide; Pseudomonas aeruginosa [Zhong 2019a]
- 3-(2-methoxy-2-oxoethoxy)benzyl 1H-pyrazole-4-carboxylate; Mycobacteroides abscessus [Whitehouse 2019]
- 3-(4-methoxyphenyl)-7-[(1H-pyrrol-2-yl)methyl]-5,6,7,8-tetrahydro[1,2,4]triazolo[4,3-a]pyrazine; Pseudomonas aeruginosa [Zhong 2019a]
- 3-(pyridin-2-ylmethoxy)benzyl 1H-pyrazole-4-carboxylate; Mycobacteroides abscessus [Whitehouse 2019]
- 3-amino-5-(1-((1-methylpiperidin-2-yl)methyl)-1H-indol-6-yl)-1H-pyrazole-4-carbonitrile; Mycobacteroides abscessus [Whitehouse 2019]
- 3-amino-5-(1-((1-methylpiperidin-3-yl)methyl)-1H-indol-6-yl)-1H-pyrazole-4-carbonitrile; Mycobacteroides abscessus [Whitehouse 2019]
- 3-amino-5-(1-((2-hydroxypyridin-3-yl)methyl)-1H-indol-6-yl)-1H-pyrazole-4-carbonitrile; Mycobacteroides abscessus [Whitehouse 2019]
- 3-amino-5-(1-((6-hydroxypyridin-3-yl)methyl)-1H-indol-6-yl)-1H-pyrazole-4-carbonitrile; Mycobacteroides abscessus [Whitehouse 2019]
- 3-amino-5-(1-(4-((4-isopropylpiperazin-1-yl)methyl)-benzyl)-1H-indol-6-yl)-1H-pyrazole-4-carbonitrile; Mycobacteroides abscessus [Whitehouse 2019]
- 3-amino-5-(1-(4-(morpholinomethyl)benzyl)-1H-indol-6-yl)-1H-pyrazole-4-carbonitrile; Mycobacteroides abscessus [Whitehouse 2019]
- 3-amino-5-(1-(4-(piperidin-1-ylmethyl)benzyl)-1H-indol-6-yl)-1H-pyrazole-4-carbonitrile; Mycobacteroides abscessus [Whitehouse 2019]
- 3-amino-5-(1-(pyridin-3-ylmethyl)-1H-indol-6-yl)-1H-pyrazole-4-carbonitrile; Mycobacteroides abscessus [Whitehouse 2019]
- 3-amino-5-(1-(pyridin-4-ylmethyl)-1H-indol-6-yl)-1H-pyrazole-4-carbonitrile; Mycobacteroides abscessus [Whitehouse 2019]
- 3-amino-5-(1-(quinolin-4-ylmethyl)-1H-indol-6-yl)-1H-pyrazole-4-carbonitrile; Mycobacteroides abscessus [Whitehouse 2019]
- 3-amino-5-(1-benzyl-1H-indol-6-yl)-1H-pyrazole-4-carbonitrile; Mycobacteroides abscessus [Whitehouse 2019]
- 3-amino-5-(1H-indol-6-yl)-1H-pyrazole-4-carbonitrile; Mycobacteroides abscessus [Whitehouse 2019]
- 3-amino-5-(3-chloro-1-(pyridin-3-ylmethyl)-1H-indol-6-yl)-1H-pyrazole-4-carbonitrile; Mycobacteroides abscessus [Whitehouse 2019]
- 3-amino-5-[1-([4-[(4-methylpiperazin-1-yl)methyl]phenyl]methyl)-1H-indol-6-yl]-1H-pyrazole-4-carbonitrile; Mycobacteroides abscessus [Whitehouse 2019]
- 3-amino-5-[1-([4-[(pyrrolidin-1-yl)methyl]phenyl]methyl)-1H-indol-6-yl]-1H-pyrazole-4-carbonitrile; Mycobacteroides abscessus [Whitehouse 2019]
- 3-amino-5-[1-([5-[(pyrrolidin-1-yl)methyl]pyridin-2-yl]methyl)-1H-indol-6-yl]-1H-pyrazole-4-carbonitrile; Mycobacteroides abscessus [Whitehouse 2019]
- 3-amino-5-[1-[(pyridin-2-yl)methyl]-1H-indol-6-yl]-1H-pyrazole-4-carbonitrile; Mycobacteroides abscessus [Whitehouse 2019]
- 3-cyanobenzyl 1H-pyrazole-4-carboxylate; Mycobacteroides abscessus [Whitehouse 2019]
- 3-ethoxybenzyl 1H-pyrazole-4-carboxylate; Mycobacteroides abscessus [Whitehouse 2019]
- 3-methoxy-5-(pyridin-3-yl)benzyl 1H-pyrazole-4-carboxylate; Mycobacteroides abscessus [Whitehouse 2019]
- 3-methoxy-5-(pyridin-3-ylmethyl)benzyl-1H-pyrazole-4-carboxylate; Mycobacteroides abscessus [Whitehouse 2019]
- 3-methoxy-5-(pyrrolidin-1-yl)benzyl 1H-pyrazole-4-carboxylate; Mycobacteroides abscessus [Whitehouse 2019]
- 3-methoxybenzyl 1H-pyrazole-4-carboxylate; Mycobacteroides abscessus [Whitehouse 2019]
- 3-oxo-N-(5,6,7,8-tetrahydronaphthalen-1-yl)-3,4-dihydro-2H-1,4-benzoxazine-6-carboxamide; Pseudomonas aeruginosa [Zhong 2019a]
- 3-oxo-N-[1-[4-(1H-1,2,4-triazol-1-yl)phenyl]ethyl]-3,4-dihydro-2H-1,4-benzoxazine-6-carboxamide; Pseudomonas aeruginosa [Zhong 2019a]
- 3-oxo-N-[[2-(thiophen-2-yl)-1,3-oxazol-4-yl]methyl]-3,4-dihydro-2H-1,4-benzoxazine-6-carboxamide; Pseudomonas aeruginosa [Zhong 2019a]
- 3-phenethoxybenzyl 1H-pyrazole-4-carboxylate; Mycobacteroides abscessus [Whitehouse 2019]
- 4-((4-azidobenzyl)oxy)-N-(4-((octylamino)methyl)benzyl)thieno-[2,3-d]pyrimidine-5-carboxamide; Pseudomonas aeruginosa [Zhong 2019b]
- 4-(hexyloxy)-N-(4-((octylamino)methyl)benzyl)thieno[2,3-d]-pyrimidine-5-carboxamide; Pseudomonas aeruginosa [Zhong 2019b]
- 4-(methoxycarbonyl)benzyl 1H-pyrazole-4-carboxylate; Mycobacteroides abscessus [Whitehouse 2019]
- 4-[(tetrazolo[1,5-b]pyridazin-6-yl)amino]benzamide; Pseudomonas aeruginosa [Zhong 2019a]
- 4-[3-(8-hydroxyimidazo[1,2-a]pyridin-2-yl)-2,5-dimethyl-1H-pyrrol-1-yl]benzene-1-sulfonamide; Pseudomonas aeruginosa [Zhong 2019a]
- 4-[3-(pyridin-4-yl)-1H-pyrazol-5-yl]thiomorpholine; Pseudomonas aeruginosa [Zhong 2019a]
- 4-methoxy-N-(4-(morpholinomethyl)benzyl)thieno[2,3-d]-pyrimidine-5-carboxamide; Pseudomonas aeruginosa [Zhong 2019b]
- 4-methyl-5-(1-(4-(pyrrolidin-1-ylmethyl)benzyl)-1H-indol-6-yl)-1H-pyrazol-3-amine; Mycobacteroides abscessus [Whitehouse 2019]
- 4-nitrobenzyl 1H-pyrazole-4-carboxylate; Mycobacteroides abscessus [Whitehouse 2019]
- 4-oxo-N-(4-((pentylamino)methyl)benzyl)-3,4-dihydrothieno-[2,3-d]pyrimidine-5-carboxamide; Pseudomonas aeruginosa [Zhong 2019b]
- 4-oxo-N-(4-(piperidin-1-ylmethyl)benzyl)-3,4-dihydrothieno[2,3-d]pyrimidine-5-carboxamide; Pseudomonas aeruginosa [Zhong 2019b]
- 5'-[(2-aminoethyl)thio]-5'-deoxy-adenosine; Escherichia coli, Methanocaldococcus jannaschii [Lahoud 2011]
- 5,7-dimethyl-N-(4H-1,2,4-triazol-3-yl)pyrazolo[1,5-a]pyrimidine-3-carboxamide; Pseudomonas aeruginosa [Zhong 2019a]
- 5-(1-(3-methoxybenzyl)-1H-indol-6-yl)-1H-pyrazol-3-amine; Mycobacteroides abscessus [Whitehouse 2019]
- 5-(1-(4-(piperidin-1-ylmethyl)benzyl)-1H-indol-6-yl)-1H-pyrazol-3-amine; Mycobacteroides abscessus [Whitehouse 2019]
- 5-(1-(4-methoxybenzyl)-1H-indol-6-yl)-1H-pyrazol-3-amine; Mycobacteroides abscessus [Whitehouse 2019]
- 5-(1-benzyl-1H-indol-6-yl)-1H-pyrazol-3-amine; Mycobacteroides abscessus [Whitehouse 2019]
- 5-(1H-indol-6-yl)-1H-pyrazol-3-amine; Mycobacteroides abscessus [Whitehouse 2019]
- 5-(3-methoxyphenyl)-1H-pyrazol-3-amine; Mycobacteroides abscessus [Whitehouse 2019]
- 5-(4-methoxyphenyl)-1H-pyrazol-3-amine; Mycobacteroides abscessus [Whitehouse 2019]
- 5-(4-methylphenyl)-1H-pyrazol-3-amine; Mycobacteroides abscessus [Whitehouse 2019]
- 5-(5-methylthiophen-2-yl)thieno[2,3-d]pyrimidin-4(3H)-one; Pseudomonas aeruginosa [Zhong 2019a]
- 5-[1-([4-[(pyrrolidin-1-yl)methyl]phenyl]methyl)-1H-indol-6-yl]-1H-pyrazol-3-amine; Mycobacteroides abscessus [Whitehouse 2019]
- 5-[1-[(pyridin-2-yl)methyl]-1H-indol-6-yl]-1H-pyrazol-3-amine; Mycobacteroides abscessus [Whitehouse 2019]
- 5-[2-(1,4-dioxa-8-azaspiro[4.5]decan-8-yl)-2-oxoethyl]-2-(3-fluorophenyl)-7-methyl-3-(1H-pyrrol-1-yl)-2,3,3a,5-tetrahydro-4H-pyrazolo[3,4-d]pyridazin-4-one; Pseudomonas aeruginosa [Zhong 2019a]
- 5-phenyl-1H-pyrazol-3-amine; Mycobacteroides abscessus [Whitehouse 2019]
- 6-(2-[[(furan-2-yl)methyl]amino]-1,3-thiazol-4-yl)-3,4-dihydroquinolin-2(1H)-one; Pseudomonas aeruginosa [Zhong 2019a]
- 6-[5-(thiophen-2-yl)-1,2,4-oxadiazol-3-yl][1,2,4]triazolo[4,3-a]pyridine; Pseudomonas aeruginosa [Zhong 2019a]
- 6-Chloropurine; Escherichia coli, Methanocaldococcus jannaschii [Lahoud 2011]
- [4-(hydroxymethyl)-2,8-diazaspiro[4.5]decan-2-yl][1-(4-methoxyphenyl)cyclohexyl]methanone; Pseudomonas aeruginosa [Zhong 2019a]
- [5-(furan-2-yl)-4-oxo-3,4-dihydrothieno[2,3-d]pyrimidin-2-yl]methyl pyrazine-2-carboxylate; Pseudomonas aeruginosa [Zhong 2019a]
- adenosine; Escherichia coli, Methanocaldococcus jannaschii [Lahoud 2011]
- AdoButyn (an S-adenosyl-L-methionine analogue); Escherichia coli, Methanocaldococcus jannaschii [Lahoud 2011]
- AdoPropen (an S-adenosyl-L-methionine analogue); Escherichia coli, Methanocaldococcus jannaschii [Lahoud 2011]
- benzyl 1H-pyrazole-4-carboxylate; Mycobacteroides abscessus [Whitehouse 2019]
- DTT (TRM5 displays maximal activity above 1 mM DTT and loses 20% of its activity below that value); Homo sapiens [Brule 2004]
- DTT (TrmD has maximal activity below 1 mM DTT and loses 20% of its activity above that value); Escherichia coli [Brule 2004]
- ethyl 1-(3-(3-(((1H-pyrazole-4-carbonyl)oxy)methyl)-5-methoxyphenyl)prop-2-yn-1-yl)-1H-pyrazole-4-carboxylate; Mycobacteroides abscessus [Whitehouse 2019]

References:
[Brule 2004] Brule, H.; Elliott, M.; Redlak, M.; Zehner, Z.E.; Holmes, W.M. Isolation and characterization of the human tRNA-(N1G37) methyltransferase (TRM5) and comparison to the Escherichia coli TrmD protein (2004), Biochemistry, 43, 9243-9255.
[O'Dwyer 2004] O'Dwyer, K.; Watts, J.M.; Biswas, S.; Ambrad, J.; Barber, M.; Brule, H.; Petit, C.; Holmes, D.J.; Zalacain, M.; Holmes, W.M. Characterization of Streptococcus pneumoniae TrmD, a tRNA methyltransferase essential for growth (2004), J. Bacteriol., 186, 2346-2354.
[Takeda 2006] Takeda, H.; Toyooka, T.; Ikeuchi, Y.; Yokobori, S.; Okadome, K.; Takano, F.; Oshima, T.; Suzuki, T.; Endo, Y.; Hori, H. The substrate specificity of tRNA (m1G37) methyltransferase (TrmD) from Aquifex aeolicus (2006), Genes Cells, 11, 1353-1365.
[Lee 2007] Lee, C.; Kramer, G.; Graham, D.E.; Appling, D.R. Yeast mitochondrial initiator tRNA is methylated at guanosine 37 by the Trm5-encoded tRNA (guanine-N1-)-methyltransferase (2007), J. Biol. Chem., 282, 27744-27753.
[Christian 2010a] Christian, T.; Lahoud, G.; Liu, C.; Hou, Y.M. Control of catalytic cycle by a pair of analogous tRNA modification enzymes (2010), J. Mol. Biol., 400, 204-217.
[Christian 2010b] Christian, T.; Lahoud, G.; Liu, C.; Hoffmann, K.; Perona, J.J.; Hou, Y.M. Mechanism of N-methylation by the tRNA m1G37 methyltransferase Trm5 (2010), RNA, 16, 2484-2492.
[Lahoud 2011] Lahoud, G.; Goto-Ito, S.; Yoshida, K.; Ito, T.; Yokoyama, S.; Hou, Y.M. Differentiating analogous tRNA methyltransferases by fragments of the methyl donor (2011), RNA, 17, 1236-1246.
[Sakaguchi 2012] Sakaguchi, R.; Giessing, A.; Dai, Q.; Lahoud, G.; Liutkeviciute, Z.; Klimasauskas, S.; Piccirilli, J.; Kirpekar, F.; Hou, Y.M. Recognition of guanosine by dissimilar tRNA methyltransferases (2012), RNA, 18, 1687-1701.
[Powell 2015] Powell, C.A.; Kopajtich, R.; DSouza, A.R.; Rorbach, J.; Kremer, L.S.; Husain, R.A.; Dallabona, C.; Donnini, C.; Alston, C.L.; Griffin, H.; Pyle, A.; Chinnery, P.F.; Strom, T.M.; Meitinger, T.; Rodenburg, R.J.; Schottmann, G.; Schuelke, M.; Romain, N.; Haller, R.G.; Ferrero, I.; Haack, T.B.; Taylor, R.W.; Pr, P.r.o. TRMT5 mutations cause a defect in post-transcriptional modification of mitochondrial tRNA associated with multiple respiratory-chain deficiencies (2015), Am. J. Hum. Genet., 97, 319-328.
[Sakaguchi 2014] Sakaguchi, R.; Lahoud, G.; Christian, T.; Gamper, H.; Hou, Y.M. A divalent metal ion-dependent N1-methyl transfer to G37-tRNA (2014), Chem. Biol., 21, 1351-1360.
[Masuda 2013] Masuda, I.; Sakaguchi, R.; Liu, C.; Gamper, H.; Hou, Y.M. The temperature sensitivity of a mutation in the essential tRNA modification enzyme tRNA methyltransferase D (TrmD) (2013), J. Biol. Chem., 288, 28987-28996.
[Ito 2015] Ito, T.; Masuda, I.; Yoshida, K.; Goto-Ito, S.; Sekine, S.; Suh, S.W.; Hou, Y.M.; Yokoyama, S. Structural basis for methyl-donor-dependent and sequence-specific binding to tRNA substrates by knotted methyltransferase TrmD (2015), Proc. Natl. Acad. Sci. USA, 112, E4197-E4205.
[Christian 2013] Christian, T.; Gamper, H.; Hou, Y.M. Conservation of structure and mechanism by Trm5 enzymes (2013), RNA, 19, 1192-1199.
[Paris 2013] Paris, Z.; Horakova, E.; Rubio, M.A.; Sample, P.; Fleming, I.M.; Armocida, S.; Lukes, J.; Alfonzo, J.D. The T. brucei TRM5 methyltransferase plays an essential role in mitochondrial protein synthesis and function (2013), RNA, 19, 649-658.
[Zhong 2019a] Zhong, W.; Koay, A.; Ngo, A.; Li, Y.; Nah, Q.; Wong, Y.H.; Chionh, Y.H.; Ng, H.Q.; Koh-Stenta, X.; Poulsen, A.; Foo, K.; McBee, M.; Choong, M.L.; El Sahili, A.; Kang, C.; Matter, A.; Lescar, J.; Hill, J.; Dedon, P. Targeting the bacterial epitranscriptome for antibiotic development discovery of novel tRNA-(N1G37) methyltransferase (TrmD) inhibitors (2019), ACS Infect. Dis., 5, 326-335 .
[Wu 2017] Wu, J.; Jia, Q.; Wu, S.; Zeng, H.; Sun, Y.; Wang, C.; Ge, R.; Xie, W. The crystal structure of the Pyrococcus abyssi mono-functional methyltransferase PaTrm5b (2017), Biochem. Biophys. Res. Commun., 493, 240-245 .
[Li 2019a] Li, Y.; Zhong, W.; Koay, A.Z.; Ng, H.Q.; Nah, Q.; Wong, Y.H.; Hill, J.; Lescar, J.; Dedon, P.C.; Kang, C. Backbone resonance assignment for the full length tRNA-(N1G37) methyltransferase of Pseudomonas aeruginosa (2019), Biomol. NMR Assign., 13, 327-332 .
[Li 2019b] Li, Y.; Zhong, W.; Koay, A.Z.; Ng, H.Q.; Koh-Stenta, X.; Nah, Q.; Lim, S.H.; Larsson, A.; Lescar, J.; Hill, J.; Dedon, P.C.; Kang, C. Backbone resonance assignment for the N-terminal region of bacterial tRNA-(N1G37) methyltransferase (2019), Biomol. NMR Assign., 13, 49-53 .
[Goto-Ito 2017] Goto-Ito, S.; Ito, T.; Yokoyama, S. Trm5 and TrmD two enzymes from distinct origins catalyze the identical tRNA modification, m1G37 (2017), Biomolecules, 7, 32 .
[Hori 2017] Hori, H. Transfer RNA methyltransferases with a SpoU-TrmD (SPOUT) fold and their modified nucleosides in tRNA (2017), Biomolecules, 7, E23 .
[Hou 2017] Hou, Y.; Matsubara, R.; Takase, R.; Masuda, I.; Sulkowska, J. TrmD A methyl transferase for tRNA methylation with m1G37 (2017), Enzymes, 41, 89-115 .
[Hou 2019] Hou, Y.; Masuda, I.; Gamper, H. Codon-specific translation by m1G37 methylation of tRNA (2019), Front. Genet., 10, 713 .
[Zhou 2018] Zhou, M.; Xue, L.; Chen, Y.; Li, H.; He, Q.; Wang, B.; Meng, F.; Wang, M.; Guan, M.X. A hypertension-associated mitochondrial DNA mutation introduces an m1G37 modification into tRNAMet, altering its structure and function (2018), J. Biol. Chem., 293, 1425-1438 .
[Whitehouse 2019] Whitehouse, A.J.; Thomas, S.E.; Brown, K.P.; Fanourakis, A.; Chan, D.S.; Libardo, M.D.J.; Mendes, V.; Boshoff, H.I.M.; Floto, R.A.; Abell, C.; Blundell, T.L.; Coyne, A.G. Development of inhibitors against Mycobacterium abscessus tRNA (m1G37) methyltransferase (TrmD) using fragment-based approaches (2019), J. Med. Chem., 62, 7210-7232 .
[Zhong 2019b] Zhong, W.; Pasunooti, K.K.; Balamkundu, S.; Wong, Y.H.; Nah, Q.; Gadi, V.; Gnanakalai, S.; Chionh, Y.H.; McBee, M.E.; Gopal, P.; Lim, S.H.; Olivier, N.; Buurman, E.T.; Dick, T.; Liu, C.F.; Lescar, J.; Dedon, P.C. Thienopyrimidinone derivatives that inhibit bacterial tRNA (guanine37-N1)-methyltransferase (TrmD) by restructuring the active site with a tyrosine-flipping mechanism (2019), J. Med. Chem., 62, 7788-7805 .
[Hou 2015] Hou, Y.M.; Masuda, I. Kinetic analysis of tRNA methyltransferases (2015), Methods Enzymol., 560, 91-116 .
[Christian 2016] Christian, T.; Sakaguchi, R.; Perlinska, A.; Lahoud, G.; Ito, T.; Taylor, E.; Yokoyama, S.; Sulkowska, J.; Hou, Y. Methyl transfer by substrate signaling from a knotted protein fold (2016), Nat. Struct. Mol. Biol., 23, 941-948 .
[Jin 2019] Jin, X.; Lv, Z.; Gao, J.; Zhang, R.; Zheng, T.; Yin, P.; Li, D.; Peng, L.; Cao, X.; Qin, Y.; Persson, S.; Zheng, B.; Chen, P. AtTrm5a catalyses 1-methylguanosine and 1-methylinosine formation on tRNAs and is important for vegetative and reproductive growth in Arabidopsis thaliana (2019), Nucleic Acids Res., 47, 883-898 .
[Urbonavicius 2016] Urbonavicius, J.; Rutkiene, R.; Lopato, A.; Tauraite, D.; Stankeviciute, J.; Aucynaite, A.; Kaliniene, L.; van Tilbeurgh, H.; Meskys, R. Evolution of tRNAPhe imG2 methyltransferases involved in the biosynthesis of wyosine derivatives in Archaea (2016), RNA, 22, 1871-1883 .
[Jaroensuk 2019] Jaroensuk, J.; Wong, Y.H.; Zhong, W.; Liew, C.W.; Maenpuen, S.; Sahili, A.E.; Atichartpongkul, S.; Chionh, Y.H.; Nah, Q.; Thongdee, N.; McBee, M.E.; Prestwich, E.G.; DeMott, M.S.; Chaiyen, P.; Mongkolsuk, S.; Dedon, P.C.; Lescar, J.; Fuangthong, M. Crystal structure and catalytic mechanism of the essential m1G37 tRNA methyltransferase TrmD from Pseudomonas aeruginosa (2019), RNA, 25, 1481-1496 .
[Wang 2017] Wang, C.; Jia, Q.; Zeng, J.; Chen, R.; Xie, W. Structural insight into the methyltransfer mechanism of the bifunctional Trm5 (2017), Sci. Adv., 3, e1700195 .
[Wang 2016] Wang, C.; Jia, Q.; Chen, R.; Wei, Y.; Li, J.; Ma, J.; Xie, W. Crystal structures of the bifunctional tRNA methyltransferase Trm5a (2016), Sci. Rep., 6, 33553 .